Curated chemical-gene interactions, Comparative Toxicogenomics Database
Organism: Homo sapiens

The compound results in increased expression of protein:
- HSPB1, STMN1 (PMID 20332019)

The compound analog results in increased expression of mRNA:
- HSPB1 (PMID 21469165)

The compound results in increased expression of mRNA:
- HSPB1 (PMID 20332019)

Effects on cell and tissue processes:
- the compound analog results in increased positive regulation of protein import into nucleus, in Foreskin, Skin, Keratinocytes, Cells, Cultured (PMID 21469165)
- [the compound analog results in increased positive regulation of protein import into nucleus] which affects the localization of HSPB1 protein, in Foreskin, Skin, Keratinocytes, Cells, Cultured (PMID 21469165)

Compound: thiodipropionic acid (MeSH C013298)
